Functional roles, each with the reactions it catalyses.

Alternative cytochrome c oxidase polypeptide CoxM (EC 1.9.3.1)
  rxn00058: O2 + 4 Cytochrome c2+ <=> 2 H2O + 4 Cytochrome c3+
Alternative cytochrome c oxidase polypeptide CoxN (EC 1.9.3.1)
  rxn00058: O2 + 4 Cytochrome c2+ <=> 2 H2O + 4 Cytochrome c3+
Alternative cytochrome c oxidase polypeptide CoxO (EC 1.9.3.1)
  rxn00058: O2 + 4 Cytochrome c2+ <=> 2 H2O + 4 Cytochrome c3+
Alternative cytochrome c oxidase polypeptide CoxP (EC 1.9.3.1)
  rxn00058: O2 + 4 Cytochrome c2+ <=> 2 H2O + 4 Cytochrome c3+
Cytochrome c oxidase polypeptide I (EC 1.9.3.1)
  rxn00058: O2 + 4 Cytochrome c2+ <=> 2 H2O + 4 Cytochrome c3+
  rxn10043: 0.5 O2 [inside] + 4 H+ [inside] + 2 Cytochrome c2+ [inside] <=> H2O [inside] + 4 H+ [outside] + 2 Cytochrome c3+ [inside]
Cytochrome c oxidase polypeptide II (EC 1.9.3.1)
  rxn00058: O2 + 4 Cytochrome c2+ <=> 2 H2O + 4 Cytochrome c3+
  rxn10043: 0.5 O2 [inside] + 4 H+ [inside] + 2 Cytochrome c2+ [inside] <=> H2O [inside] + 4 H+ [outside] + 2 Cytochrome c3+ [inside]
Cytochrome c oxidase polypeptide IIA (EC 1.9.3.1)
  rxn00058: O2 + 4 Cytochrome c2+ <=> 2 H2O + 4 Cytochrome c3+
Cytochrome c oxidase polypeptide III (EC 1.9.3.1)
  rxn00058: O2 + 4 Cytochrome c2+ <=> 2 H2O + 4 Cytochrome c3+
  rxn10043: 0.5 O2 [inside] + 4 H+ [inside] + 2 Cytochrome c2+ [inside] <=> H2O [inside] + 4 H+ [outside] + 2 Cytochrome c3+ [inside]
Cytochrome c oxidase polypeptide IV(EC 1.9.3.1)
  rxn00058: O2 + 4 Cytochrome c2+ <=> 2 H2O + 4 Cytochrome c3+
Cytochrome c oxidase polypeptide VIIc, mitochondrial precursor (EC 1.9.3.1)
  rxn00058: O2 + 4 Cytochrome c2+ <=> 2 H2O + 4 Cytochrome c3+
Cytochrome c oxidase polypeptide VIa-liver, mitochondrial precursor (EC 1.9.3.1)
  rxn00058: O2 + 4 Cytochrome c2+ <=> 2 H2O + 4 Cytochrome c3+
Cytochrome c oxidase polypeptide Va, mitochondrial precursor (EC 1.9.3.1)
  rxn00058: O2 + 4 Cytochrome c2+ <=> 2 H2O + 4 Cytochrome c3+
Cytochrome c oxidase polypeptide Vb, mitochondrial precursor (EC 1.9.3.1)
  rxn00058: O2 + 4 Cytochrome c2+ <=> 2 H2O + 4 Cytochrome c3+
Cytochrome c oxidase subunit 2a (EC 1.9.3.1)
  rxn00058: O2 + 4 Cytochrome c2+ <=> 2 H2O + 4 Cytochrome c3+
Cytochrome c oxidase subunit CcoN (EC 1.9.3.1)
  rxn00058: O2 + 4 Cytochrome c2+ <=> 2 H2O + 4 Cytochrome c3+
Cytochrome c oxidase subunit CcoO (EC 1.9.3.1)
  rxn00058: O2 + 4 Cytochrome c2+ <=> 2 H2O + 4 Cytochrome c3+
Cytochrome c oxidase subunit CcoP (EC 1.9.3.1)
  rxn00058: O2 + 4 Cytochrome c2+ <=> 2 H2O + 4 Cytochrome c3+
Cytochrome c oxidase subunit CcoQ (EC 1.9.3.1)
  rxn00058: O2 + 4 Cytochrome c2+ <=> 2 H2O + 4 Cytochrome c3+
Cytochrome c oxidase, subunit IV (EC 1.9.3.1)
  rxn00058: O2 + 4 Cytochrome c2+ <=> 2 H2O + 4 Cytochrome c3+
  rxn10043: 0.5 O2 [inside] + 4 H+ [inside] + 2 Cytochrome c2+ [inside] <=> H2O [inside] + 4 H+ [outside] + 2 Cytochrome c3+ [inside]
cb-type cytochrome c oxidase subunit IV [EC:1.9.3.1]
  rxn00058: O2 + 4 Cytochrome c2+ <=> 2 H2O + 4 Cytochrome c3+
Copper-containing nitrite reductase (EC 1.7.2.1)
  rxn05890: H2O + NO + Oxidized azurin <=> H+ + Nitrite + Reduced azurin
quinol oxidase polypeptide I QoxB (EC:1.9.3.-)
  rxn10113: 0.5 O2 [inside] + 2.5 H+ [inside] + Ubiquinol-8 [inside] => H2O [inside] + 2.5 H+ [outside] + Ubiquinone-8 [inside]
quinol oxidase polypeptide II QoxA (EC:1.9.3.-)
  rxn10113: 0.5 O2 [inside] + 2.5 H+ [inside] + Ubiquinol-8 [inside] => H2O [inside] + 2.5 H+ [outside] + Ubiquinone-8 [inside]
quinol oxidase polypeptide III QoxC (EC:1.9.3.-)
  rxn10113: 0.5 O2 [inside] + 2.5 H+ [inside] + Ubiquinol-8 [inside] => H2O [inside] + 2.5 H+ [outside] + Ubiquinone-8 [inside]
quinol oxidase polypeptide IV QoxD (EC:1.9.3.-)
  rxn10113: 0.5 O2 [inside] + 2.5 H+ [inside] + Ubiquinol-8 [inside] => H2O [inside] + 2.5 H+ [outside] + Ubiquinone-8 [inside]
Copper-translocating P-type ATPase (EC 3.6.3.4)
  rxn05528: H2O [inside] + ATP [inside] + Cu2+ [inside] => ADP [inside] + Phosphate [inside] + Cu2+ [outside] + H+ [inside]
  rxn10481: H2O [inside] + ATP [inside] + Cu2+ [outside] => ADP [inside] + Phosphate [inside] + Cu2+ [inside] + H+ [inside]

These steps belong to the SEED subsystem Terminal cytochrome C oxidases.
Class: Respiration > Electron accepting reactions